Reaction: a 2-lysophosphatidylcholine (MNXM1108004) = a 1-lysophosphatidylcholine (MNXM1108089)
Not balanced or not checked.
Compounds:
- a 2-lysophosphatidylcholine (MNXM1108004; metacycM:2-Lysophosphatidylcholines), C9H19NO7P*, charge 0, SMILES [*]C(=O)OC[C@@H](O)COP(=O)([O-])OCC[N+](C)(C)C
- a 1-lysophosphatidylcholine (MNXM1108089; metacycM:2-Acylglycero-Phosphocholines), C9H19NO7P*, charge 0, SMILES [*]C(=O)O[C@H](CO)COP(=O)([O-])OCC[N+](C)(C)C

The same reaction in each source database:
- MetaCyc: a 1-lysophosphatidylcholine = a 2-lysophosphatidylcholine

Names: lysolecithin acylmutase
EC numbers: 5.4.1.1 (lysolecithin acylmutase)
Source identifiers: MetaCyc LYSOLECITHIN-ACYLMUTASE-RXN
MetaNetX MNXR148103
